Anti-herpesvirus agent
KEGG drug group DG02840

## Class
- Antiviral

## Members
- Aciclovir
- D00222  Acyclovir (USP); Aciclovir (JP18/INN)  <JP/US>
- D02764  Acyclovir sodium (USAN)  <US>
- D00342  Idoxuridine (JP18/USP/INN)
- Vidarabine
- D06298  Vidarabine (JAN)  <JP>
- D00406  Vidarabine (USAN)
- D06299  Vidarabine phosphate (USAN)
- D06300  Vidarabine sodium phosphate (USAN)
- Ganciclovir
- D00333  Ganciclovir (JAN/USP/INN)  <JP/US>
- D04301  Ganciclovir sodium (USAN)  <US>
- D00317  Famciclovir (JAN/USP/INN)  <JP/US>
- Valaciclovir
- D08664  Valaciclovir (INN)
- D00398  Valacyclovir hydrochloride (USP); Valaciclovir hydrochloride (JP18)  <JP/US>
- D10518  Valaciclovir hydrochloride hydrate (JAN)  <JP/US>
- Penciclovir
- D05407  Penciclovir (USAN/INN)  <US>
- D02124  Penciclovir sodium (USAN)
- D07249  Brivudine (INN)
- D04254  Fosfonet sodium (USAN/INN)
- D03956  Edoxudine (USAN/INN)

## Comment
- ATC code: J05AB
